Curated lipid reactions of one Homo sapiens enzyme (SwissLipids):

- (3Z)-octenoyl-CoA => (2E)-octenoyl-CoA [RHEA:46045]

Together, these records describe ECI2 (Enoyl-CoA delta isomerase 2, O75521, 2), Homo sapiens.